ubiquinol-6 biosynthesis from 4-aminobenzoate (yeast) (MetaCyc pathway)

11 reactions in ModelSEED biochemistry, ordered through shared intermediates.

1. ABEE + all-trans-Hexaprenyl diphosphate => PPi + 3-hexaprenyl-4-aminobenzoate
  p-aminobenzoate:hexaprenyldiphosphate heaxaprenyltransferase, rxn41829
2. O2 + 2 H+ + 2 Reduced-ferredoxins + 3-hexaprenyl-4-aminobenzoate <=> H2O + 2 Oxidized-ferredoxins + 3-hexaprenyl-4-amino-5-hydroxybenzoate
  unnamed reaction, rxn45021; EC 1.14.15.M57
3. S-Adenosyl-L-methionine + 3-hexaprenyl-4-amino-5-hydroxybenzoate <=> S-Adenosyl-homocysteine + H+ + 3-hexaprenyl-4-amino-5-methoxybenzoate
  unnamed reaction, rxn48226
4. H+ + 3-hexaprenyl-4-amino-5-methoxybenzoate => CO2 + 2-hexaprenyl-6-methoxyaminobenzene
  3-hexaprenyl-4-amino-5-methoxybenzoate decarboxylase, rxn41359
5. NADPH + O2 + H+ + 2-hexaprenyl-6-methoxyaminobenzene => H2O + NADP + 2-demethyl-4-amino-demethoxy-Q6H2
  2-hexaprenyl-6-nethoxyaminobenzene hydroxylase, rxn42605
6. O2 + 5 H+ + 4 Reduced-ferredoxins + 2-demethyl-4-amino-demethoxy-Q6H2 <=> H2O + NH3 + 2-methoxy-6-all trans-hexaprenyl-2-methoxy-1,4-benzoquinol + 4 Oxidized-ferredoxins
  unnamed reaction, rxn40997; EC 1.14.15.-
7. S-Adenosyl-L-methionine + 2-methoxy-6-all trans-hexaprenyl-2-methoxy-1,4-benzoquinol <=> S-Adenosyl-homocysteine + H+ + 2-hexaprenyl-3-methyl-6-methoxy-1,4-benzoquinol
  RXN3O-54.c, rxn22108; EC 2.1.1.201
8. O2 + 2-hexaprenyl-3-methyl-6-methoxy-1,4-benzoquinol + Donor-H2 <=> H2O + 2-hexaprenyl-3-methyl-5-hydroxy-6-methoxy-1,4-benzoquinol + Acceptor
  RXN3O-75.c, rxn26751; EC 1.14.-.-
9. S-Adenosyl-L-methionine + 2-hexaprenyl-3-methyl-5-hydroxy-6-methoxy-1,4-benzoquinol <=> S-Adenosyl-homocysteine + H+ + Ubiquinol-6
  3-demethylubiquinol-6 3-O-methyltransferase, rxn26731; EC 2.1.1.64
10. O2 + 5 H+ + 4 Reduced-ferredoxins + 2-hexaprenyl-3-methyl-6-methoxyaminophenol <=> H2O + NH3 + 2-hexaprenyl-3-methyl-6-methoxy-1,4-benzoquinol + 4 Oxidized-ferredoxins
  unnamed reaction, rxn41750
11. S-Adenosyl-L-methionine + 2-demethyl-4-amino-demethoxy-Q6H2 <=> S-Adenosyl-homocysteine + H+ + 2-hexaprenyl-3-methyl-6-methoxyaminophenol
  unnamed reaction, rxn45946

Classes: Ubiquinol Biosynthesis; Quinol and Quinone Biosynthesis; Cofactor, Prosthetic Group, Electron Carrier, and Vitamin Biosynthesis

Contained in: superpathway of ubiquinol-6 biosynthesis (eukaryotic)